Source: MetaCyc pathway diagram

Processes:
1. [a holo malonate decarboxylase acyl-carrier-protein] + malonyl-CoA => coenzyme A + a malonyl-[holo malonate decarboxylase acyl-carrier protein]
   catalysed by: MdcH (inhibited by N-ethylmaleimide)
2. a malonyl-[holo malonate decarboxylase acyl-carrier protein] + H+ => an acetyl-[holo malonate decarboxylase acyl-carrier protein] + CO2
   catalysed by: malonate decarboxylase (MdcE, MdcD)
3. malonate + an acetyl-[holo malonate decarboxylase acyl-carrier protein] => acetate + a malonyl-[holo malonate decarboxylase acyl-carrier protein]
   catalysed by: MdcA; MadA

Pathway name: malonate degradation I (biotin-independent)

Identifier: PWY-5794
